Text mining of the figure suggests these Homo sapiens genes: LOX, TES, LTB

Caption: Metabolic processing of bioactive lipids and their role in host immune response to infection. Bioactive lipids are local signaling molecules produced from the metabolism of PUFA precursors (eg, AA, DHA, EPA, and LA) released from the phospholipid bilayer through the lipase activity of cPLA2. These biologically inert precursors can be rapidly further metabolized through several enzymatic pathways to produce hundreds of bioactive mediators with distinct biological activity depending on cell types and receptor expression patterns in the local environment. For example, AA can be metabolized by COX-1/2 and 5-LOX to produce inflammatory mediators including thomboxanes, prostaglandins, and leukotrienes, or it can be metabolized by cytochrome P450 and 12/15-LOX enzymes to produce mediators with anti-inflammatory properties. Similar to AA, other PUFA precursors including EPA, DHA, and LA can also be metabolized via different enzymatic pathways including the 12/15-LOX pathway, which can lead to production of resolvins and protectins, a new class of bioactive lipids associated with disease resolution. Abbreviations: 11,12-EET, 11,12-epoxyeicosatrienoic acid; 12-HETE, 12-hydroxyeicosatetraenoic acid; 12/15-LOX, 12/15-lipoxygenase; 13-HODE, 13-hydroxyoctadecadienoic acid; 17-HDHA, 17-hydroxydocosahexaenoic acid; 5-LOX, 5-lipoxygenase; 5-HETE, 5-hydroxyeicosatetraenoic acid; 5,6-EET, 5,6-epoxyeicosatrienoic acid; 6k-PGF1alpha, 6-keto-prostaglandin F1alpha; AA, arachidonic acid; COX-1/2, cyclooxygenase-1/2; cPLA2, cytoplasmic phopholipase A2; DHA, docosahexaenoic acid; EPA, eicosapentaenoic acid; HETEs, hydroxyeicosatetraenoic acids; HODEs, hydroxyoctadecadienoic acids; LA, linoleic acid; LTB4, leukotriene B4; LTE4, leukotriene E4; P450, cytochrome P450; PGD2, prostaglandin D2; PMN, polymorphonuclear neutrophils; PGE2, prostaglandin E2; PUFA, polyunsaturated fatty acid; TxB2, thromboxane B2.
Paper: Early Amplified Respiratory Bioactive Lipid Response Is Associated With Worse Outcomes in Pediatric Influenza-Related Respiratory Failure. Veronica G Anania, et al. Open Forum Infect Dis. 2020 May;7(5):ofaa122. PMC7216777, F1
Pathway figure: Metabolic processing of bioactive lipids and their role in host immune response to infection
